Pathway figure: Genome-Wide Identification of MYB Transcription Factors and Screening of Members Involved in Stress Response in Actinidia
Paper: Genome-Wide Identification of MYB Transcription Factors and Screening of Members Involved in Stress Response in Actinidia. Hui Xia, et al. Int J Mol Sci. 2022 Feb;23(4):2323. PMC8875009, F6
Automatic matches of the figure's words to Homo sapiens gene names (unchecked): CCR1

Caption: Protein regulatory network of AcMYBs protein in kiwifruit. (a) Protein regulatory networks of MYBs and structural genes of phenylpropanoid pathway. (b) Protein regulatory networks of MYBs and structural genes of lignin metabolic pathway. The purple line represents that interaction of the experimental results. Yellow-green, black and blue lines represent text mining, co-expression and protein homology, respectively.
